L-methionine biosynthesis via salvage pathway in Trypanosoma cruzi (strain CL Brener)

Class: Amino-acid biosynthesis

Sub-pathway: L-methionine from S-methyl-5-thio-alpha-D-ribose 1-phosphate
Step 1 of 6: Methylthioribose-1-phosphate isomerase 1, gene Tc00.1047053503971.40, UniProt Q4CY36, EC 5.3.1.23
  5-(methylsulfanyl)-alpha-D-ribose 1-phosphate = 5-(methylsulfanyl)-D-ribulose 1-phosphate [RHEA:19989]
  Location: Cytoplasm. Nucleus
  Function: Catalyzes the interconversion of methylthioribose-1-phosphate (MTR-1-P) into methylthioribulose-1-phosphate (MTRu-1-P).
  Evidence for the pathway: by sequence model
Step 1 of 6: Methylthioribose-1-phosphate isomerase 2, gene Tc00.1047053508269.30, UniProt Q4D6B2, EC 5.3.1.23
  5-(methylsulfanyl)-alpha-D-ribose 1-phosphate = 5-(methylsulfanyl)-D-ribulose 1-phosphate [RHEA:19989]
  Location: Cytoplasm. Nucleus
  Function: Catalyzes the interconversion of methylthioribose-1-phosphate (MTR-1-P) into methylthioribulose-1-phosphate (MTRu-1-P).
  Evidence for the pathway: by sequence model
